Organisms with evidence: Homo sapiens, Escherichia coli str. K-12 substr. MG1655, Corynebacterium sp., Arabidopsis thaliana, Saccharomyces cerevisiae, Corynebacterium striatum, Streptococcus anginosus, Ruegeria pomeroyi DSS-3, Roseovarius nubinhibens ISM, Gallus gallus, Fusobacterium nucleatum, Salmonella enterica subsp. enterica serovar Typhimurium str. LT2
Source: MetaCyc

Steps:
1. L-serine => 2-aminoprop-2-enoate + H2O
   enzyme: L-serine dehydratase [Homo sapiens], encoded by SDS (P20132), SDSL (Q96GA7)
   enzyme: L-serine dehydratase [Escherichia coli], encoded by tdcB (b3117), sdaA (b1814); located in cytosol
   enzyme: L-serine dehydratase [Corynebacterium sp.], encoded by sdaA (Q8NQ09)
   enzyme: L-serine dehydratase [Escherichia coli], encoded by tdcG (b4471), sdaB (b2797)
2. 2-aminoprop-2-enoate => 2-iminopropanoate (spontaneous)
   enzyme: Cystine lyase CORI3 [Arabidopsis thaliana], encoded by CORI3 (At4g23600)
   enzyme: Cystathionine gamma-lyase [Homo sapiens], encoded by CTH (P32929)
   enzyme: Putative cystathionine beta-lyase [Saccharomyces cerevisiae], encoded by IRC7 (YFR055W); located in cytoplasm
   enzyme: Cystathionine beta-lyase [Saccharomyces cerevisiae], encoded by STR3 (YGL184C); located in peroxisomal membrane
   enzyme: Cysteine-S-conjugate beta-lyase [Corynebacterium striatum], encoded by metC (Q64HC5)
   enzyme: enzyme [Streptococcus anginosus], encoded by lcd (Q8L0M8)
   enzyme: Kynurenine--oxoglutarate transaminase 3 [Homo sapiens], encoded by CCBL2 (Q6YP21)
   enzyme: Kynurenine--oxoglutarate transaminase 1 [Homo sapiens], encoded by CCBL1 (Q16773)
   enzyme: Cystathionine beta-lyase, chloroplastic [Arabidopsis thaliana], encoded by CBL1 (At3g57050)
   enzyme: Cysteine synthase B [Escherichia coli], encoded by cysM (b2421); located in cytosol
   enzyme: Cysteine synthase A [Escherichia coli], encoded by cysK (b2414); located in cytosol
   enzyme: L-cysteate sulfo-lyase [Ruegeria pomeroyi], encoded by cuyA (SPOA0158)
   enzyme: L-cysteate sulfo-lyase [Roseovarius nubinhibens], encoded by cuyA (ISM_09626)
   enzyme: D-cysteine desulfhydrase [Escherichia coli], encoded by dcyD (b1919); located in cytosol
   enzyme: L-serine dehydratase/L-threonine deaminase [Homo sapiens], encoded by SDS (P20132)
   enzyme: Serine dehydratase-like [Homo sapiens], encoded by SDSL (Q96GA7)
   enzyme: L-threonine dehydratase catabolic TdcB [Escherichia coli], encoded by tdcB (b3117); located in cytosol
   enzyme: enzyme [Corynebacterium sp.], encoded by sdaA (Q8NQ09)
   enzyme: L-serine dehydratase TdcG [Escherichia coli], encoded by tdcG (b4471)
   enzyme: L-serine dehydratase 1 [Escherichia coli], encoded by sdaA (b1814); located in cytosol
   enzyme: L-serine dehydratase 2 [Escherichia coli], encoded by sdaB (b2797)
   enzyme: D-serine dehydratase [Escherichia coli], encoded by dsdA (b2366); located in cytosol
   enzyme: D-serine dehydratase [Gallus gallus], encoded by chDSD (A9CP13)
   enzyme: enzyme [Fusobacterium nucleatum], encoded by cdl (Q8L0X3)
   enzyme: Protein MalY [Escherichia coli], encoded by malY (b1622); located in cytosol
   enzyme: Cystathionine beta-lyase MetC [Escherichia coli], encoded by metC (b3008); located in cytosol
   enzyme: UPF0597 protein YhaM [Escherichia coli], encoded by cyuA (b4470); located in cytosol
   enzyme: Tryptophanase [Escherichia coli], encoded by tnaA (b3708); located in cytosol
3. 2-iminopropanoate + H2O => pyruvate + ammonium (EC 3.5.99.10; spontaneous)
   enzyme: 2-iminopropanoate deaminase [Salmonella enterica], encoded by ridA (STM4458)

Genes (26): SDS, SDSL, tdcB, sdaA, tdcG, sdaB, CORI3, CTH, IRC7, STR3, metC, lcd, CCBL2, CCBL1, CBL1, cysM, cysK, cuyA, dcyD, dsdA, chDSD, cdl, malY, cyuA, tnaA, ridA

The pathway described above is: L-serine degradation

Identifier: SERDEG-PWY
Pathway class: L-serine Degradation
Expected taxonomic range: Fungi; Metazoa; Bacteria
